Chinese herbal decoction astragalus and angelica exerts its therapeutic effect on renal interstitial fibrosis through the inhibition of MAPK, PI3K-Akt and TNF signaling pathways
Chinese herbal decoction astragalus and angelica exerts its therapeutic effect on renal interstitial fibrosis through the inhibition of MAPK, PI3K-Akt and TNF signaling pathways. Hao Yuan, et al. Genes Dis. 2022 Mar;9(2):510-521. PMC8843878, F3

Chinese medicine material-chemical component-target-signal pathway network diagram. The round rectangle shape represents two Chinese herbal medicines; the diamond represents the chemical composition; the oval represents the target; and the triangle represents the signal path.

Text mining of the figure suggests these Homo sapiens genes: EGFR, SELE, MYC, AHR, GSK3B, EGF, ACACA, ACHE, VEGFA, CYP3A4, ESR2, PPARG, PTGER3, FOS, PRKCA, POR, PGR, TP53, PSMD3, CTSD, RELA, MMP3, NPEPPS, ANC, AR, PTOS1, TNF
Text mining of the figure suggests these Mus musculus genes: Egfr, Sele, Myc, Ahr, Gsk3b, Egf, Acaca, Ache, Vegfa, Esr2, Pparg, Ptger3, Fos, Prkca, Por, Pgr, Psmd3, Ctsd, Rela, Mmp3, Npepps, Ar, Tnf
